Automatic matches of the figure's words to Homo sapiens gene names (unchecked): C3, C4B, C2, FH, C5, CR2, C6, C7, C9, C5AR2, CD59, CP

Caption: A schematic representation of the human complement system. The three activation pathways of the system (Classical, Lectin and Alternative) are represented together with the Terminal pathway that eventually leads to the formation of the Membrane Attack Complex (MAC) after complement activation. Regulatory inhibitory proteins are shown in shaded boxes; complement receptors in pentagons. One positive regulator, properdin, which stabilizes C3bBb is not shown. Missense polymorphic variants of the genes encoding for C3 , C4BPα and C5aR1 have been recently associated with a susceptibility to SARS-CoV-2 virus infection and establishment. The highlighted complement components, as well as their coloured associated products and processes, are important for the homeostasis of complement and its interactions with cellular immune surveillance and defence. Recent studies have suggested that the SARS-CoV-2 virus is exploiting the Alternative pathway to gradually drain the host of complement and disrupt associated cellular immune responses (; ). C3and C4BPαfx2polymorphic variants: During SARS-CoV-2 virus infection specific point mutations in the C3 and C4BP proteins can hypothetically, independently or synergistically, lead to the strengthening of the relevant dynamics of the AP amplification loop facilitating a faster consumption of C3 and inefficient opsonisation. Turnover of C3 can gradually cripple the activation of the downstream terminal complement components. This can eventually lead to reduction of C5a anaphylatoxin release and limited or no formation of the terminal MAC attack complex. In terms of the point mutations discussed in the text, faster consumption of C3 can occur either through the weakening of the inactivation of the viral surface deposited C3/C3b by complement factor I in the presence of a cofactor such as FH or C4BP, or through the strengthening of the interaction of C3b with the activated FB (Bb) in the C3bBb C3 convertase of the Alternative pathway. The weakening of the C3/C3b inactivation leads not only to poor opsonisation and enhanced masking of the viral particles from phagocytic cells expressing the CR3 and/or CR4 receptors, but also from any cross-reactive B cells expressing the CR2 receptor. C5aR1polymorphic variants: During the early stages of the SARS-CoV-2 virus infection and prior to any exploitation of the Alternative pathway amplification loop, any downstream assembly of the C5 convertase can support the release of C5a which is regarded as the most potent complement anaphylatoxin. Its immune pleiotropic potency however can be hampered by any mutations in the C5aR1 that weaken the interaction of the ligand with the receptor. In terms of the point mutations discussed in the text, the lack of efficient C5a-C5aR1 interaction can actually weaken critical immune defence responses at sites of infections that include chemoattraction of specialized immune cell types and subsets of granulocytes and neutrophils. was adapted from () with minor modifications. The SARS-CoV-2 3D print picture is from the NIH 3D Print Exchange: https://flic.kr/p/2ixx3G3.
Paper: SARS-CoV-2 associated Complement genetic variants possibly deregulate the activation of the Alternative pathway affecting the severity of infection. Stefanos A. Tsiftsoglou. Mol Immunol. 2021 Mar 26  PMC7997388, F1
Pathway figure: The human complement system
